N(omega),N(omega)-dimethyl-L-arginine(out) = N(omega),N(omega)-dimethyl-L-arginine(in)
Rhea reaction RHEA:75047

Left side:
- N(omega),N(omega)-dimethyl-L-arginine [Nω,Nω-dimethyl-L-argininium(1+)] (outside): CHEBI:58326; formula C8H19N4O2, charge 1; SMILES CN(C)C(=[NH2+])NCCC[C@H]([NH3+])C(=O)[O-]
Right side:
- N(omega),N(omega)-dimethyl-L-arginine [Nω,Nω-dimethyl-L-argininium(1+)] (inside): CHEBI:58326; formula C8H19N4O2, charge 1; SMILES CN(C)C(=[NH2+])NCCC[C@H]([NH3+])C(=O)[O-]
Reaction SMILES (left to right): CN(C)C(=[NH2+])NCCC[C@H]([NH3+])C(=O)[O-]>>CN(C)C(=[NH2+])NCCC[C@H]([NH3+])C(=O)[O-]
Status: approved, transport across a membrane, chemically balanced.
Gene Ontology function: GO:7770027 dimethylarginine transmembrane transporter activity

Enzymes curated in Swiss-Prot (6 proteins, 4 organisms):
- Homo sapiens (Human): SLCO4C1, Solute carrier organic anion transporter family member 4C1 (Q6ZQN7; experimental; PMID:30865704, PMID:32642843); SLC25A45, Methylated amino-acid transporter SLC25A45 (Q8N413; experimental; PMID:41075780, PMID:41075794)
- Mus musculus (Mouse): Slco4c1, Solute carrier organic anion transporter family member 4C1 (Q8BGD4; by similarity); Slc25a45, Methylated amino-acid transporter SLC25A45 (Q8CFJ7; by similarity)
- Pongo abelii (Sumatran orangutan) (Pongo pygmaeus abelii): SLCO4C1, Solute carrier organic anion transporter family member 4C1 (Q5RFF0; by similarity)
- Rattus norvegicus (Rat): Slco4c1, Solute carrier organic anion transporter family member 4C1 (Q71MB6; by similarity)

Literature: PMID:41075794, PMID:30865704, PMID:41075780, PMID:32642843
